MNXR200373: reaction in the MetaNetX namespace

Reaction: (L-valyl)adenylate (MNXM1559614) + a tRNAVal (MNXM90885) = an L-valyl-[tRNAVal] (MNXM167419) + AMP (MNXM728294)
Not balanced or not checked.
Compounds:
- (L-valyl)adenylate (MNXM1559614; metacycM:CPD-25317), C15H23N6O8P, charge 0, SMILES CC(C)[C@H]([NH3+])C(=O)OP(=O)([O-])OC[C@H]1O[C@@H](N2C=NC3=C(N)N=CN=C32)[C@H](O)[C@@H]1O
- a tRNAVal (MNXM90885; metacycM:VAL-tRNAs), C28H34N11O21P3*, charge -3, SMILES [*]OP(=O)([O-])OC[C@H]1O[C@@H](N2C=CC(N)=NC2=O)[C@H](O)[C@@H]1OP(=O)([O-])OC[C@H]1O[C@@H](N2C=CC(N)=NC2=O)[C@H](O)[C@@H]1OP(=O)([O-])OC[C@H]1O[C@@H](N2C=NC3=C(N)N=CN=C32)[C@H](O)[C@@H]1O
- an L-valyl-[tRNAVal] (MNXM167419; metacycM:Charged-VAL-tRNAs), C33H44N12O22P3*, charge -2, SMILES [*]OP(=O)([O-])OC[C@H]1O[C@@H](N2C=CC(N)=NC2=O)[C@H](O)[C@@H]1OP(=O)([O-])OC[C@H]1O[C@@H](N2C=CC(N)=NC2=O)[C@H](O)[C@@H]1OP(=O)([O-])OC[C@H]1O[C@@H](N2C=NC3=C(N)N=CN=C32)[C@H](OC(=O)[C@@H]([NH3+])C(C)C)[C@@H]1O
- AMP (MNXM728294; chebi:456215), C10H12N5O7P, charge -2, SMILES NC1=NC=NC2=C1N=CN2[C@@H]1O[C@H](COP(=O)([O-])[O-])[C@@H](O)[C@H]1O

The same reaction in each source database:
- MetaCyc RXN-23902: (L-valyl)adenylate + a tRNAVal => an L-valyl-[tRNAVal] + AMP + H+
